Aluminum Chloride
Oryctolagus cuniculus, Comparative Toxicogenomics Database, MeSH D000077410

Aluminum Chloride results in decreased expression of mRNA:
- NEFL, NEFM (PMID 7804601)
